Curated chemical-gene interactions, Comparative Toxicogenomics Database
Organism: Rattus norvegicus

The compound affects the expression of mRNA:
- Acaa2, Aldh1a1, Apoa4, Arnt, Atn1, Atp5mc2, Btg2, Ca3, Ces2c, Ces2e, Cish, Cpt1a, Cyp7b1, Eci1, Ephx2, Gnmt, Hao2, Hes1, Hmgcs1, Hnf1a, Id2, Lgals3bp, Map3k1, Mcm6, Ndst1, Oat, Orm1, Ppp1r9b, Prkab1, Prlr, Ptgs1, Ralgds, Sds, Sgk1, Sult2a1, Tcp1, Zfp36l1 (PMID 14610520)

The compound results in decreased expression of mRNA:
- Acsl1, Agxt, Atp6v0c, Crmp1, Dab2, Fabp1, Gjb5, Gpx4, Hal, Hmgcl, Hmgcs2, Lin7a, Pik3r1 (PMID 14610520)

The compound results in increased expression of mRNA:
- Ahr, Cyp2b15, Cyp2c11, Cyp2c6, Cyp3a23-3a1, Ephx1, Fabp6, Gsr, Gsta2, Me1, P2ry2, Ugt2b1 (PMID 14610520)

Compound: Ro 65-7199 (MeSH C488333)
